metap2b (ZFIN:ZDB-GENE-030131-2172)
GO-CAM causal activity model. Organism: Danio rerio.

Annotated activities:
- metap2b acts causally upstream of or within definitive hemopoiesis [PMID 21937698]
- metap2b acts causally upstream of or within Wnt signaling pathway [PMID 16984890]
- metap2b acts causally upstream of or within hematopoietic stem cell differentiation [PMID 21937698]